Text mining of the figure suggests these Homo sapiens genes: CP, POR, LAP

Caption: Overview of the presence of genes for homologues of key enzymes of the carbon, sulfur and nitrogen metabolism as well as of selected electron-accepting complexes and transporters. The KEGG database was used for the reconstruction of metabolic pathways. Arrows and dot-lined arrows indicate presence and absence of the genes, respectively. The lines indicate general pathways found in methanogens (black), the unique pathways identified in M. paludicola and RC-IMRE50 (red), the pathways found in RC-IMRE50 but not in M. paludicola (blue). Fd, ferredoxin; MF, methanofuran; H4MPT, tetrahydromethanopterin; Fdh, formate dehydrogenase; Fmd, formylmethanofuran dehydrogenase; Ftr, formylmethanofuran:H4MPT formyltransferase; Mch, methenyl-H4MPT cyclohydrolase; Mtd, F420-dependent methylene-H4MPT dehydrogenase; Mer, methylene-H4MPT reductase; Mtr, methyl-H4MPT: coenzyme M methyltransferase; Mcr, methyl-coenzyme M reductase; Hdr, heterodisulfide reductase; Ech, energy-converting hydrogenase; Frh, F420-reducing hydrogenase; Mvh, non F420-reducing hydrogenase; Pgm, phosphoglucomutase; PgmB, ß-phosphoglucomutase; Gpi, glucose-6-phosphate isomerase; SuhB, inositol-1-monophosphatase/fructose-1,6- bisphosphatase; Pfp, pyrophosphate–fructose 6-phosphate 1-phosphotransferase; Pfk, 6-Phosphofructokinase; Fba, fructose-bisphosphate aldolase; TriA, triosephosphate isomerase; Gap, glyceraldehyde-3-phosphate dehydrogenase; AcyP, acylphosphatase; Pgk, phosphoglycerate kinase; Gpm, phosphoglycerate mutase; Eno, enolase; PpsA, phosphoenolpyrivate synthase; Pyk, pyruvate kinase; Por; pyruvate ferredoxin oxidoreductase; Pdh, pyruvate dehydrogenase; Acd, acetyl-CoA synthetase (ADP-forming); Acs, acetyl-CoA synthetase; Pyc, pyruvate carboxylase; Icd, isocitrate dehydrogenase; Fum, fumarate hydratase; Phi, 3-hexulose-6-phosphate isomerase; Fae, formaldehyde-activating enzyme; Hps, 3-hexulose-6-phosphate synthase; Rpi, ribose-5-phosphate isomerase; Prs, ribose-phosphate pyrophosphokinase; Apt, adenine phosphoribosyltransferase; Deo, thymidine phosphorylase; eif2B, translation initiation factor; Sat, sulfate adenylyltransferase; CysC, adenylylsulfate kinase; CysH, phosphoadenosine phosphosulfate reductase.
Paper: Genome Sequence of a Mesophilic Hydrogenotrophic Methanogen Methanocella paludicola, the First Cultivated Representative of the Order Methanocellales . Sanae Sakai, et al. PLoS One. 2011;6(7):e22898. PMC3146512, Figure 2
Pathway figure: Genome Sequence of a Mesophilic Hydrogenotrophic Methanogen Methanocella paludicola, the First Cultivated Representative of the Order Methanocellales
